[Reduced NADPH---hemoprotein reductase] (part 2 of 3)
KEGG compound C03024

Reactions
* Isopentenyladenosine-5'-triphosphate + [Reduced NADPH---hemoprotein reductase] + Oxygen <=> trans-Zeatin riboside triphosphate + [Oxidized NADPH---hemoprotein reductase] + H2O (R08053)
* Isopentenyladenosine-5'-diphosphate + [Reduced NADPH---hemoprotein reductase] + Oxygen <=> trans-Zeatin riboside diphosphate + [Oxidized NADPH---hemoprotein reductase] + H2O (R08054)
* N6-(delta2-Isopentenyl)-adenosine 5'-monophosphate + [Reduced NADPH---hemoprotein reductase] + Oxygen <=> trans-Zeatin riboside monophosphate + [Oxidized NADPH---hemoprotein reductase] + H2O (R08055)
* Isopentenyl adenosine + [Reduced NADPH---hemoprotein reductase] + Oxygen <=> trans-Zeatin riboside + [Oxidized NADPH---hemoprotein reductase] + H2O (R08066)
* N6-(Delta2-Isopentenyl)-adenine + [Reduced NADPH---hemoprotein reductase] + Oxygen <=> Zeatin + [Oxidized NADPH---hemoprotein reductase] + H2O (R08068)
* Methyl farnesoate + [Reduced NADPH---hemoprotein reductase] + Oxygen <=> Juvenile hormone III + [Oxidized NADPH---hemoprotein reductase] + H2O (R08148, EC 1.14.14.127)
* L-Tryptophan + 2 [Reduced NADPH---hemoprotein reductase] + 2 Oxygen <=> Indole-3-acetaldehyde oxime + 2 [Oxidized NADPH---hemoprotein reductase] + CO2 + 3 H2O (R08160, EC 1.14.14.156)
* 3'-N-Debenzoyl-2'-deoxytaxol + [Reduced NADPH---hemoprotein reductase] + Oxygen <=> 3'-N-Debenzoyltaxol + [Oxidized NADPH---hemoprotein reductase] + H2O (R08173, EC 1.14.14.193, 1.14.-.-)
* Marmesin + [Reduced NADPH---hemoprotein reductase] + Oxygen <=> Psoralen + [Oxidized NADPH---hemoprotein reductase] + Acetone + 2 H2O (R08207, EC 1.14.14.141)
* Tegafur + [Reduced NADPH---hemoprotein reductase] + Oxygen <=> 5-FU + Succinic aldehyde + [Oxidized NADPH---hemoprotein reductase] + H2O (R08225, EC 1.14.14.-)
* Irinotecan + 2 [Reduced NADPH---hemoprotein reductase] + 2 Oxygen <=> NPC + Glutaral + 2 [Oxidized NADPH---hemoprotein reductase] + 2 H2O (R08257, EC 1.14.14.-)
* Codeine + [Reduced NADPH---hemoprotein reductase] + Oxygen <=> Norcodeine + Formaldehyde + [Oxidized NADPH---hemoprotein reductase] + H2O (R08264, EC 1.14.14.-)
* Morphine + [Reduced NADPH---hemoprotein reductase] + Oxygen <=> Normorphine + Formaldehyde + [Oxidized NADPH---hemoprotein reductase] + H2O (R08265, EC 1.14.14.1)
* Retinoate + [Reduced NADPH---hemoprotein reductase] + Oxygen <=> all-trans-18-Hydroxyretinoic acid + [Oxidized NADPH---hemoprotein reductase] + H2O (R08390, EC 1.14.14.1, 1.14.14.-)
* Retinoate + [Reduced NADPH---hemoprotein reductase] + Oxygen <=> all-trans-4-Hydroxyretinoic acid + [Oxidized NADPH---hemoprotein reductase] + H2O (R08392, EC 1.14.14.1, 1.14.14.-)
* 4'-O-Methylnorbelladine + [Reduced NADPH---hemoprotein reductase] + Oxygen <=> N-Demethylnarwedine + [Oxidized NADPH---hemoprotein reductase] + 2 H2O (R08440, EC 1.14.19.-)
* 17alpha-Hydroxypregnenolone + [Reduced NADPH---hemoprotein reductase] + Oxygen <=> Dehydroepiandrosterone + Acetate + [Oxidized NADPH---hemoprotein reductase] + H2O (R08517, EC 1.14.14.32)
* 17alpha-Hydroxyprogesterone + [Reduced NADPH---hemoprotein reductase] + Oxygen <=> Androstenedione + Acetate + [Oxidized NADPH---hemoprotein reductase] + H2O (R08518, EC 1.14.14.32)
* [Oxidized NADPH---hemoprotein reductase] + NADPH + H+ <=> [Reduced NADPH---hemoprotein reductase] + NADP+ (R08551, EC 1.6.2.4)
* L-Phenylalanine + 2 Oxygen + 2 [Reduced NADPH---hemoprotein reductase] <=> (Z)-Phenylacetaldehyde oxime + 2 [Oxidized NADPH---hemoprotein reductase] + CO2 + 3 H2O (R08652, EC 1.14.14.40)
* L-Valine + 2 Oxygen + 2 [Reduced NADPH---hemoprotein reductase] <=> (E)-2-Methylpropanal oxime + 2 [Oxidized NADPH---hemoprotein reductase] + CO2 + 3 H2O (R08663, EC 1.14.14.38)
* Homomethionine + 2 [Reduced NADPH---hemoprotein reductase] + 2 Oxygen <=> 4-Methylthiobutanaldoxime + 2 [Oxidized NADPH---hemoprotein reductase] + CO2 + 3 H2O (R08665, EC 1.14.14.42)
* 4-Methylthiobutanaldoxime + L-Cysteine + [Reduced NADPH---hemoprotein reductase] + Oxygen <=> S-(4-Methylthiobutylthiohydroximoyl)-L-cysteine + [Oxidized NADPH---hemoprotein reductase] + 2 H2O (R08666, EC 1.14.14.43)
* Dihomomethionine + 2 [Reduced NADPH---hemoprotein reductase] + 2 Oxygen <=> 5-Methylthiopentanaldoxime + 2 [Oxidized NADPH---hemoprotein reductase] + CO2 + 3 H2O (R08670, EC 1.14.14.42)
* Trihomomethionine + 2 [Reduced NADPH---hemoprotein reductase] + 2 Oxygen <=> 6-Methylthiohexanaldoxime + 2 [Oxidized NADPH---hemoprotein reductase] + CO2 + 3 H2O (R08672, EC 1.14.14.42)
* Tetrahomomethionine + 2 [Reduced NADPH---hemoprotein reductase] + 2 Oxygen <=> 7-Methylthioheptanaldoxime + 2 [Oxidized NADPH---hemoprotein reductase] + CO2 + 3 H2O (R08673, EC 1.14.14.42)
* Pentahomomethionine + 2 [Reduced NADPH---hemoprotein reductase] + 2 Oxygen <=> 8-Methylthiooctanaldoxime + 2 [Oxidized NADPH---hemoprotein reductase] + CO2 + 3 H2O (R08674, EC 1.14.14.42)
* Hexahomomethionine + 2 [Reduced NADPH---hemoprotein reductase] + 2 Oxygen <=> 9-Methylthiononanaldoxime + 2 [Oxidized NADPH---hemoprotein reductase] + CO2 + 3 H2O (R08675, EC 1.14.14.42)
* Geraniol + [Reduced NADPH---hemoprotein reductase] + Oxygen <=> (6E)-8-Hydroxygeraniol + [Oxidized NADPH---hemoprotein reductase] + H2O (R08785, EC 1.14.14.83)
* (S)-Reticuline + [Reduced NADPH---hemoprotein reductase] + Oxygen <=> (S)-Corytuberine + [Oxidized NADPH---hemoprotein reductase] + 2 H2O (R08790, EC 1.14.19.51, 1.14.21.-)
* Cinnamoyl-CoA + [Reduced NADPH---hemoprotein reductase] + Oxygen <=> p-Coumaroyl-CoA + [Oxidized NADPH---hemoprotein reductase] + H2O (R08815, EC 1.14.14.91, 1.14.13.11)
* Teasterone + [Reduced NADPH---hemoprotein reductase] + Oxygen <=> 7-Oxateasterone + [Oxidized NADPH---hemoprotein reductase] + 2 H2O (R08840, EC 1.14.14.180, 1.14.14.-)
* Typhasterol + [Reduced NADPH---hemoprotein reductase] + Oxygen <=> 7-Oxatyphasterol + [Oxidized NADPH---hemoprotein reductase] + 2 H2O (R08841, EC 1.14.14.180, 1.14.14.-)
* Sophoraflavanone B + [Reduced NADPH---hemoprotein reductase] + Oxygen <=> Leachianone G + [Oxidized NADPH---hemoprotein reductase] + H2O (R08922, EC 1.14.14.142, 1.14.13.103)
* Pulegone + [Reduced NADPH---hemoprotein reductase] + Oxygen <=> (+)-Menthofuran + [Oxidized NADPH---hemoprotein reductase] + 2 H2O (R08923, EC 1.14.14.143, 1.14.13.104)
* Dehydroepiandrosterone + Oxygen + [Reduced NADPH---hemoprotein reductase] <=> 7alpha-Hydroxydehydroepiandrosterone + [Oxidized NADPH---hemoprotein reductase] + H2O (R08961, EC 1.14.14.23)
* Demethylsuberosin + [Reduced NADPH---hemoprotein reductase] + Oxygen <=> Marmesin + [Oxidized NADPH---hemoprotein reductase] + H2O (R08997, EC 1.14.14.66)
* (+)-Columbianetin + [Reduced NADPH---hemoprotein reductase] + Oxygen <=> Angelicin + [Oxidized NADPH---hemoprotein reductase] + Acetone + 2 H2O (R09002, EC 1.14.14.148, 1.14.13.115)
* Geranylhydroquinone + [Reduced NADPH---hemoprotein reductase] + Oxygen <=> 3''-Hydroxy-geranylhydroquinone + [Oxidized NADPH---hemoprotein reductase] + H2O (R09042, EC 1.14.14.174, 1.14.13.116)
* Geranylgeraniol + [Reduced NADPH---hemoprotein reductase] + Oxygen <=> Plaunotol + [Oxidized NADPH---hemoprotein reductase] + H2O (R09122, EC 1.14.14.146, 1.14.13.110)
* L-Isoleucine + 2 Oxygen + 2 [Reduced NADPH---hemoprotein reductase] <=> (E)-2-Methylbutanal oxime + 2 [Oxidized NADPH---hemoprotein reductase] + CO2 + 3 H2O (R09403, EC 1.14.14.39)
* Hexadecanoic acid + [Reduced NADPH---hemoprotein reductase] + Oxygen <=> 16-Hydroxypalmitate + [Oxidized NADPH---hemoprotein reductase] + H2O (R09451, EC 1.14.14.80, 1.14.-.-)
* (9Z)-Octadecenoic acid + [Reduced NADPH---hemoprotein reductase] + Oxygen <=> 18-Hydroxyoleate + [Oxidized NADPH---hemoprotein reductase] + H2O (R09452, EC 1.14.14.80, 1.14.-.-)
* Germacra-1(10),4,11(13)-trien-12-ol + 2 [Reduced NADPH---hemoprotein reductase] + 2 Oxygen <=> Germacrene A acid + 2 [Oxidized NADPH---hemoprotein reductase] + 3 H2O (R09548, EC 1.14.14.95, 1.1.1.314)
* (+)-Germacrene A + [Reduced NADPH---hemoprotein reductase] + Oxygen <=> Germacra-1(10),4,11(13)-trien-12-ol + [Oxidized NADPH---hemoprotein reductase] + H2O (R09549, EC 1.14.14.95, 1.14.13.123)
* 5-Epiaristolochene + 2 [Reduced NADPH---hemoprotein reductase] + 2 Oxygen <=> Capsidiol + 2 [Oxidized NADPH---hemoprotein reductase] + 2 H2O (R09573, EC 1.14.14.149, 1.14.13.119)
* Germacrene A acid + [Reduced NADPH---hemoprotein reductase] + Oxygen <=> Costunolide + [Oxidized NADPH---hemoprotein reductase] + 2 H2O (R09575, EC 1.14.14.150, 1.14.13.120)
* Vetispiradiene + [Reduced NADPH---hemoprotein reductase] + Oxygen <=> Solavetivol + [Oxidized NADPH---hemoprotein reductase] + H2O (R09576, EC 1.14.14.151, 1.14.13.121)
* Solavetivol + [Reduced NADPH---hemoprotein reductase] + Oxygen <=> Solavetivone + [Oxidized NADPH---hemoprotein reductase] + 2 H2O (R09577, EC 1.14.14.151, 1.14.13.121)
* L-Phenylalanine + 2 Oxygen + 2 [Reduced NADPH---hemoprotein reductase] <=> (E)-Phenylacetaldoxime + 2 [Oxidized NADPH---hemoprotein reductase] + CO2 + 3 H2O (R09578, EC 1.14.14.40)
* L-Phenylalanine + Oxygen + [Reduced NADPH---hemoprotein reductase] <=> N-Hydroxy-L-phenylalanine + [Oxidized NADPH---hemoprotein reductase] + H2O (R09579, EC 1.14.14.40)
* N-Hydroxy-L-phenylalanine + Oxygen + [Reduced NADPH---hemoprotein reductase] <=> N,N-Dihydroxy-L-phenylalanine + [Oxidized NADPH---hemoprotein reductase] + H2O (R09580, EC 1.14.14.40)
* L-Tryptophan + [Reduced NADPH---hemoprotein reductase] + Oxygen <=> N-Hydroxy-L-tryptophan + [Oxidized NADPH---hemoprotein reductase] + H2O (R09583, EC 1.14.14.156, 1.14.13.125)
* N-Hydroxy-L-tryptophan + [Reduced NADPH---hemoprotein reductase] + Oxygen <=> N,N-Dihydroxy-L-tryptophan + [Oxidized NADPH---hemoprotein reductase] + H2O (R09584, EC 1.14.14.156, 1.14.13.125)
* Pratensein + [Reduced NADPH---hemoprotein reductase] + Oxygen <=> 5-Hydroxypseudobaptigenin + [Oxidized NADPH---hemoprotein reductase] + 2 H2O (R09602, EC 1.14.19.63, 1.14.21.8)
* beta-Amyrin + [Reduced NADPH---hemoprotein reductase] + Oxygen <=> 24-Hydroxy-beta-amyrin + [Oxidized NADPH---hemoprotein reductase] + H2O (R09604, EC 1.14.14.134)
* Sophoradiol + [Reduced NADPH---hemoprotein reductase] + Oxygen <=> Soyasapogenol B + [Oxidized NADPH---hemoprotein reductase] + H2O (R09605, EC 1.14.14.134)
* beta-Amyrin + [Reduced NADPH---hemoprotein reductase] + Oxygen <=> 11alpha-Hydroxy-beta-amyrin + H2O + [Oxidized NADPH---hemoprotein reductase] (R09815, EC 1.14.14.152, 1.14.13.134)
* 11alpha-Hydroxy-beta-amyrin + [Reduced NADPH---hemoprotein reductase] + Oxygen <=> 11-Oxo-beta-amyrin + 2 H2O + [Oxidized NADPH---hemoprotein reductase] (R09816, EC 1.14.14.152, 1.14.13.134)
* beta-Amyrin + 2 [Reduced NADPH---hemoprotein reductase] + 2 Oxygen <=> 11-Oxo-beta-amyrin + 3 H2O + 2 [Oxidized NADPH---hemoprotein reductase] (R09817, EC 1.14.14.152, 1.14.13.134)
* ent-Isokaurene + Oxygen + [Reduced NADPH---hemoprotein reductase] <=> ent-2alpha-Hydroxyisokaurene + H2O + [Oxidized NADPH---hemoprotein reductase] (R09861, EC 1.14.14.76, 1.14.13.143)
* 9beta-Pimara-7,15-diene + Oxygen + [Reduced NADPH---hemoprotein reductase] <=> 9beta-Pimara-7,15-dien-19-ol + [Oxidized NADPH---hemoprotein reductase] + H2O (R09862, EC 1.14.14.111, 1.14.13.144)
* 9beta-Pimara-7,15-dien-19-ol + Oxygen + [Reduced NADPH---hemoprotein reductase] <=> 9beta-Pimara-7,15-dien-19-al + [Oxidized NADPH---hemoprotein reductase] + 2 H2O (R09863, EC 1.14.14.111, 1.14.13.144)
* 9beta-Pimara-7,15-dien-19-al + Oxygen + [Reduced NADPH---hemoprotein reductase] <=> 9beta-Pimara-7,15-dien-19-oate + [Oxidized NADPH---hemoprotein reductase] + H2O (R09864, EC 1.14.14.111)
* 9beta-Pimara-7,15-diene + 3 Oxygen + 3 [Reduced NADPH---hemoprotein reductase] <=> 9beta-Pimara-7,15-dien-19-oate + 3 [Oxidized NADPH---hemoprotein reductase] + 4 H2O (R09865, EC 1.14.14.111)
* ent-Cassa-12,15-diene + Oxygen + [Reduced NADPH---hemoprotein reductase] <=> ent-11beta-Hydroxycassa-12,15-diene + [Oxidized NADPH---hemoprotein reductase] + H2O (R09866, EC 1.14.14.112, 1.14.13.145)
* Taxusin + [Reduced NADPH---hemoprotein reductase] + Oxygen <=> 7beta-Hydroxytaxusin + [Oxidized NADPH---hemoprotein reductase] + H2O (R09868, EC 1.14.14.182, 1.14.13.147)
* Stemod-13(17)-ene + 3 Oxygen + 3 [Reduced NADPH---hemoprotein reductase] <=> syn-Stemoden-19-oate + 3 [Oxidized NADPH---hemoprotein reductase] + 4 H2O (R09921, EC 1.14.14.111, 1.14.13.144)
* (+)-Linalool + [Reduced NADPH---hemoprotein reductase] + Oxygen <=> (6E)-8-Hydroxylinalool + [Oxidized NADPH---hemoprotein reductase] + H2O (R09922, EC 1.14.14.84)
* (-)-Linalool + [Reduced NADPH---hemoprotein reductase] + Oxygen <=> (6E)-8-Hydroxylinalool + [Oxidized NADPH---hemoprotein reductase] + H2O (R09923, EC 1.14.14.84)
* (6E)-8-Hydroxylinalool + [Reduced NADPH---hemoprotein reductase] + Oxygen <=> (6E)-8-Oxolinalool + [Oxidized NADPH---hemoprotein reductase] + 2 H2O (R09924, EC 1.14.14.84)
* Linalool + 2 [Reduced NADPH---hemoprotein reductase] + 2 Oxygen <=> (6E)-8-Oxolinalool + 2 [Oxidized NADPH---hemoprotein reductase] + 3 H2O (R09925, EC 1.14.14.84)
* Humulene + Oxygen + [Reduced NADPH---hemoprotein reductase] <=> 10-Hydroxy-alpha-humulene + [Oxidized NADPH---hemoprotein reductase] + H2O (R09934, EC 1.14.14.113, 1.14.13.150)
* Amorpha-4,11-diene + Oxygen + [Reduced NADPH---hemoprotein reductase] <=> Artemisinic alcohol + [Oxidized NADPH---hemoprotein reductase] + H2O (R10023, EC 1.14.14.114, 1.14.13.158)
* Artemisinic alcohol + Oxygen + [Reduced NADPH---hemoprotein reductase] <=> Artemisinic aldehyde + [Oxidized NADPH---hemoprotein reductase] + 2 H2O (R10024, EC 1.14.14.114, 1.14.13.158)
* Artemisinic aldehyde + Oxygen + [Reduced NADPH---hemoprotein reductase] <=> Artemisinate + [Oxidized NADPH---hemoprotein reductase] + H2O (R10025, EC 1.14.14.114, 1.14.13.158)
* Amorpha-4,11-diene + 3 Oxygen + 3 [Reduced NADPH---hemoprotein reductase] <=> Artemisinate + 3 [Oxidized NADPH---hemoprotein reductase] + 4 H2O (R10026, EC 1.14.14.114, 1.14.13.158)
* L-Isoleucine + Oxygen + [Reduced NADPH---hemoprotein reductase] <=> N-Hydroxy-L-isoleucine + [Oxidized NADPH---hemoprotein reductase] + H2O (R10027, EC 1.14.14.38, 1.14.14.39)
* N-Hydroxy-L-isoleucine + Oxygen + [Reduced NADPH---hemoprotein reductase] <=> N,N-Dihydroxy-L-isoleucine + [Oxidized NADPH---hemoprotein reductase] + H2O (R10028, EC 1.14.14.38, 1.14.14.39)
* L-Valine + Oxygen + [Reduced NADPH---hemoprotein reductase] <=> N-Hydroxy-L-valine + [Oxidized NADPH---hemoprotein reductase] + H2O (R10031, EC 1.14.14.38, 1.14.14.39)
* N-Hydroxy-L-valine + Oxygen + [Reduced NADPH---hemoprotein reductase] <=> N,N-Dihydroxy-L-valine + [Oxidized NADPH---hemoprotein reductase] + H2O (R10032, EC 1.14.14.38, 1.14.14.39)
* ent-Kaurene + 3 [Reduced NADPH---hemoprotein reductase] + 3 Oxygen <=> Kaur-16-en-18-oic acid + 3 [Oxidized NADPH---hemoprotein reductase] + 4 H2O (R10066, EC 1.14.14.86, 1.14.13.78)
* Kaur-16-en-18-oic acid + 3 [Reduced NADPH---hemoprotein reductase] + 3 Oxygen <=> Gibberellin A12 + 3 [Oxidized NADPH---hemoprotein reductase] + 4 H2O (R10067, EC 1.14.14.107, 1.14.13.79)
* Flavanone + 2 [Reduced NADPH---hemoprotein reductase] + 2 Oxygen <=> 3',5'-Dihydroxyflavanone + 2 [Oxidized NADPH---hemoprotein reductase] + 2 H2O (R10069, EC 1.14.14.81)
* Vetispiradiene + 2 [Reduced NADPH---hemoprotein reductase] + 2 Oxygen <=> Solavetivone + 2 [Oxidized NADPH---hemoprotein reductase] + 3 H2O (R10073, EC 1.14.14.151, 1.14.13.121)
* 1,8-Cineole + [Reduced NADPH---hemoprotein reductase] + Oxygen <=> 2-exo-Hydroxy-1,8-cineole + [Oxidized NADPH---hemoprotein reductase] + H2O (R10076, EC 1.14.14.56, 1.14.13.157)
* Abietinol + [Reduced NADPH---hemoprotein reductase] + Oxygen <=> Abieta-7,13-dien-18,18-diol + [Oxidized NADPH---hemoprotein reductase] + H2O (R10077, EC 1.14.14.145, 1.14.13.109)
* Quercetin + [Reduced NADPH---hemoprotein reductase] + Oxygen <=> Myricetin + [Oxidized NADPH---hemoprotein reductase] + H2O (R10258, EC 1.14.14.81, 1.14.13.88)
* Luteolin + [Reduced NADPH---hemoprotein reductase] + Oxygen <=> Tricetin + [Oxidized NADPH---hemoprotein reductase] + H2O (R10260, EC 1.14.14.81, 1.14.13.88)
* 11-Oxo-beta-amyrin + Oxygen + [Reduced NADPH---hemoprotein reductase] <=> 30-Hydroxy-11-oxo-beta-amyrin + [Oxidized NADPH---hemoprotein reductase] + H2O (R10313, EC 1.14.14.115, 1.14.13.173)
* 30-Hydroxy-11-oxo-beta-amyrin + Oxygen + [Reduced NADPH---hemoprotein reductase] <=> Glycyrrhetaldehyde + [Oxidized NADPH---hemoprotein reductase] + 2 H2O (R10314, EC 1.14.14.115, 1.14.13.173)
* Glycyrrhetaldehyde + Oxygen + [Reduced NADPH---hemoprotein reductase] <=> Glycyrrhetinate + [Oxidized NADPH---hemoprotein reductase] + H2O (R10315, EC 1.14.14.115, 1.14.13.173)
* 11-Oxo-beta-amyrin + 3 Oxygen + 3 [Reduced NADPH---hemoprotein reductase] <=> Glycyrrhetinate + 3 [Oxidized NADPH---hemoprotein reductase] + 4 H2O (R10316, EC 1.14.14.115, 1.14.13.173)
* (1'S)-Averantin + [Reduced NADPH---hemoprotein reductase] + Oxygen <=> (1'S,5'S)-5'-Hydroxyaverantin + [Oxidized NADPH---hemoprotein reductase] + H2O (R10317, EC 1.14.14.116, 1.14.13.174)
* (1'S)-Averantin + [Reduced NADPH---hemoprotein reductase] + Oxygen <=> (1'S,5'R)-5'-Hydroxyaverantin + [Oxidized NADPH---hemoprotein reductase] + H2O (R10318, EC 1.14.14.116, 1.14.13.174)
* O-Methylsterigmatocystin + 2 [Reduced NADPH---hemoprotein reductase] + 2 Oxygen <=> Aflatoxin B1 + 2 [Oxidized NADPH---hemoprotein reductase] + H2O + Methanol + CO2 (R10319, EC 1.14.14.117, 1.14.13.175)
* Dihydro-O-methylsterigmatocystin + 2 [Reduced NADPH---hemoprotein reductase] + 2 Oxygen <=> Aflatoxin B2 + 2 [Oxidized NADPH---hemoprotein reductase] + H2O + Methanol + CO2 (R10320, EC 1.14.14.117, 1.14.13.175)
* Tryprostatin B + [Reduced NADPH---hemoprotein reductase] + Oxygen <=> 6-Hydroxytryprostatin B + [Oxidized NADPH---hemoprotein reductase] + H2O (R10321, EC 1.14.14.118, 1.14.13.176)
* Fumitremorgin C + 2 [Reduced NADPH---hemoprotein reductase] + 2 Oxygen <=> 12alpha,13alpha-Dihydroxyfumitremorgin C + 2 [Oxidized NADPH---hemoprotein reductase] + 2 H2O (R10414, EC 1.14.14.119, 1.14.13.177)
* Tryprostatin A + [Reduced NADPH---hemoprotein reductase] + Oxygen <=> Fumitremorgin C + [Oxidized NADPH---hemoprotein reductase] + 2 H2O (R10416, EC 1.14.19.71, 1.14.21.10)
* Testosterone + 3 Oxygen + 3 [Reduced NADPH---hemoprotein reductase] <=> Estradiol-17beta + Formate + 4 H2O + 3 [Oxidized NADPH---hemoprotein reductase] (R10511, EC 1.14.14.14)
* Androstenedione + 3 Oxygen + 3 [Reduced NADPH---hemoprotein reductase] <=> Estrone + Formate + 4 H2O + 3 [Oxidized NADPH---hemoprotein reductase] (R10515, EC 1.14.14.14)
* Dammarenediol-II + [Reduced NADPH---hemoprotein reductase] + Oxygen <=> Protopanaxadiol + [Oxidized NADPH---hemoprotein reductase] + H2O (R10540, EC 1.14.14.120, 1.14.13.183)
* (E,E)-Geranyllinalool + [Reduced NADPH---hemoprotein reductase] + Oxygen <=> (E,E)-4,8,12-Trimethyltrideca-1,3,7,11-tetraene + But-3-en-2-one + [Oxidized NADPH---hemoprotein reductase] + 2 H2O (R10562, EC 1.14.14.58, 1.14.-.-)
* Protopanaxadiol + [Reduced NADPH---hemoprotein reductase] + Oxygen <=> Protopanaxatriol + [Oxidized NADPH---hemoprotein reductase] + H2O (R10591, EC 1.14.14.121, 1.14.13.184)
* 6-Deoxocastasterone + 2 Oxygen + 2 [Reduced NADPH---hemoprotein reductase] <=> Castasterone + 3 H2O + 2 [Oxidized NADPH---hemoprotein reductase] (R10669, EC 1.14.14.179, 1.14.-.-)
* L-Tyrosine + 2 Oxygen + 2 [Reduced NADPH---hemoprotein reductase] <=> (E)-4-Hydroxyphenylacetaldehyde oxime + 2 [Oxidized NADPH---hemoprotein reductase] + 3 H2O + CO2 (R10671, EC 1.14.14.36)
* 6-Deoxocastasterone + 3 Oxygen + 3 [Reduced NADPH---hemoprotein reductase] <=> Brassinolide + 4 H2O + 3 [Oxidized NADPH---hemoprotein reductase] (R10682, EC 1.14.-.-)
* 6-Deoxotyphasterol + 3 Oxygen + 3 [Reduced NADPH---hemoprotein reductase] <=> 7-Oxatyphasterol + 4 H2O + 3 [Oxidized NADPH---hemoprotein reductase] (R10683, EC 1.14.-.-)
* 6-Deoxoteasterone + 3 Oxygen + 3 [Reduced NADPH---hemoprotein reductase] <=> 7-Oxateasterone + 4 H2O + 3 [Oxidized NADPH---hemoprotein reductase] (R10684, EC 1.14.-.-)
* Phylloquinone + [Reduced NADPH---hemoprotein reductase] + Oxygen <=> omega-Hydroxyphylloquinone + [Oxidized NADPH---hemoprotein reductase] + H2O (R10728, EC 1.14.14.78, 1.14.13.194)
* Dihydromonacolin L acid + Oxygen + [Reduced NADPH---hemoprotein reductase] <=> 3alpha-Hydroxy-3,5-dihydromonacolin L acid + [Oxidized NADPH---hemoprotein reductase] + H2O (R10791, EC 1.14.14.124, 1.14.13.197)
* Dihydromonacolin L acid + Oxygen + [Reduced NADPH---hemoprotein reductase] <=> Monacolin L acid + [Oxidized NADPH---hemoprotein reductase] + 2 H2O (R10793, EC 1.14.14.124, 1.14.13.197)
* Monacolin L acid + Oxygen + [Reduced NADPH---hemoprotein reductase] <=> Monacolin J acid + [Oxidized NADPH---hemoprotein reductase] + H2O (R10794, EC 1.14.14.125, 1.14.13.198)
* (4Z,7Z,10Z,13Z,16Z,19Z)-Docosahexaenoic acid + [Reduced NADPH---hemoprotein reductase] + Oxygen <=> 22-Hydroxydocosahexaenoate + [Oxidized NADPH---hemoprotein reductase] + H2O (R10795, EC 1.14.14.79, 1.14.13.199)
* beta-Amyrin + Oxygen + [Reduced NADPH---hemoprotein reductase] <=> Erythrodiol + [Oxidized NADPH---hemoprotein reductase] + H2O (R10921, EC 1.14.14.126, 1.14.13.201)
* Erythrodiol + Oxygen + [Reduced NADPH---hemoprotein reductase] <=> Oleanolic aldehyde + [Oxidized NADPH---hemoprotein reductase] + 2 H2O (R10922, EC 1.14.14.126, 1.14.13.201)
* Oleanolic aldehyde + Oxygen + [Reduced NADPH---hemoprotein reductase] <=> Oleanolic acid + [Oxidized NADPH---hemoprotein reductase] + H2O (R10923, EC 1.14.14.126, 1.14.13.201)
* beta-Amyrin + 3 Oxygen + 3 [Reduced NADPH---hemoprotein reductase] <=> Oleanolic acid + 3 [Oxidized NADPH---hemoprotein reductase] + 4 H2O (R10924, EC 1.14.14.126, 1.14.13.201)
* Farnesoic acid + [Reduced NADPH---hemoprotein reductase] + Oxygen <=> Juvenile hormone III acid + [Oxidized NADPH---hemoprotein reductase] + H2O (R10925, EC 1.14.14.128, 1.14.13.203)
* Oleoyl-CoA + [Reduced NADPH---hemoprotein reductase] + Oxygen <=> 18-Hydroxyoleoyl-CoA + [Oxidized NADPH---hemoprotein reductase] + H2O (R10999, EC 1.14.14.129, 1.14.13.204)
* Linoleoyl-CoA + [Reduced NADPH---hemoprotein reductase] + Oxygen <=> 18-Hydroxylinoleoyl-CoA + [Oxidized NADPH---hemoprotein reductase] + H2O (R11000, EC 1.14.14.129, 1.14.13.204)
* Dodecanoic acid + [Reduced NADPH---hemoprotein reductase] + Oxygen <=> 7-Hydroxydodecanoate + [Oxidized NADPH---hemoprotein reductase] + H2O (R11054, EC 1.14.14.130, 1.14.13.206)
* Myrcene + [Reduced NADPH---hemoprotein reductase] + Oxygen <=> (R)-Ipsdienol + [Oxidized NADPH---hemoprotein reductase] + H2O (R11055, EC 1.14.14.31)
* Bursehernin + [Reduced NADPH---hemoprotein reductase] + Oxygen <=> (-)-5'-Demethylyatein + [Oxidized NADPH---hemoprotein reductase] + H2O (R11211, EC 1.14.14.131, 1.14.13.213)
* 4'-Demethyldeoxypodophyllotoxin + [Reduced NADPH---hemoprotein reductase] + Oxygen <=> 4'-Demethylepipodophyllotoxin + [Oxidized NADPH---hemoprotein reductase] + H2O (R11212, EC 1.14.14.132)
* Matairesinol + [Reduced NADPH---hemoprotein reductase] + Oxygen <=> Pluviatolide + [Oxidized NADPH---hemoprotein reductase] + 2 H2O (R11222, EC 1.14.19.72)
* (S)-Scoulerine + [Reduced NADPH---hemoprotein reductase] + Oxygen <=> (S)-Nandinine + [Oxidized NADPH---hemoprotein reductase] + 2 H2O (R11405, EC 1.14.19.73)
* 4'-O-Methylnorbelladine + [Reduced NADPH---hemoprotein reductase] + Oxygen <=> (4aS,10bR)-Noroxomaritidine + [Oxidized NADPH---hemoprotein reductase] + 2 H2O (R11482, EC 1.14.19.50)
* 4'-O-Methylnorbelladine + [Reduced NADPH---hemoprotein reductase] + Oxygen <=> (4aR,10bS)-Noroxomaritidine + [Oxidized NADPH---hemoprotein reductase] + 2 H2O (R11483, EC 1.14.19.50)
* (E)-2-Methylbutanal oxime + [Reduced NADPH---hemoprotein reductase] + Oxygen <=> (2R)-2-Hydroxy-2-methylbutanenitrile + [Oxidized NADPH---hemoprotein reductase] + 2 H2O (R11597, EC 1.14.14.41)
* (E)-2-Methylpropanal oxime + [Reduced NADPH---hemoprotein reductase] + Oxygen <=> Acetone cyanohydrin + [Oxidized NADPH---hemoprotein reductase] + 2 H2O (R11598, EC 1.14.14.41)
* 2-Methylbutanenitrile + [Reduced NADPH---hemoprotein reductase] + Oxygen <=> (2R)-2-Hydroxy-2-methylbutanenitrile + [Oxidized NADPH---hemoprotein reductase] + H2O (R11640, EC 1.14.14.41)
* Isobutyronitrile + [Reduced NADPH---hemoprotein reductase] + Oxygen <=> Acetone cyanohydrin + [Oxidized NADPH---hemoprotein reductase] + H2O (R11642, EC 1.14.14.41)
* L-Polyhomomethionine + 2 [Reduced NADPH---hemoprotein reductase] + 2 Oxygen <=> omega-(Methylthio)-(E)-alkanal oxime + 2 [Oxidized NADPH---hemoprotein reductase] + CO2 + 3 H2O (R11646, EC 1.14.14.42)
* L-Polyhomomethionine + [Reduced NADPH---hemoprotein reductase] + Oxygen <=> L-N-Hydroxypolyhomomethionine + [Oxidized NADPH---hemoprotein reductase] + H2O (R11647, EC 1.14.14.42)
* L-N-Hydroxypolyhomomethionine + [Reduced NADPH---hemoprotein reductase] + Oxygen <=> L-N,N-Dihydroxypolyhomomethionine + [Oxidized NADPH---hemoprotein reductase] + H2O (R11648, EC 1.14.14.42)
* omega-(Methylthio)-(E)-alkanal oxime + [Reduced NADPH---hemoprotein reductase] + Glutathione + Oxygen <=> (E)-1-(Glutathione-S-yl)-omega-(methylthio)alkylhydroximate + [Oxidized NADPH---hemoprotein reductase] + 2 H2O (R11650, EC 1.14.14.43)
* omega-(Methylthio)-(E)-alkanal oxime + [Reduced NADPH---hemoprotein reductase] + Oxygen <=> 1-aci-Nitro-omega-(methylthio)alkane + [Oxidized NADPH---hemoprotein reductase] + H2O (R11651, EC 1.14.14.43)
* (+)-Sandaracopimaradiene + [Reduced NADPH---hemoprotein reductase] + Oxygen <=> ent-Sandaracopimaradien-3beta-ol + [Oxidized NADPH---hemoprotein reductase] + H2O (R11656, EC 1.14.14.70, 1.14.13.191)
